Model depicting auxin- and cytokinin-mediated signaling pathways involved in nodule development
Genetic basis of cytokinin and auxin functions during root nodule development. Takuya Suzaki, et al. Front Plant Sci. 2013;4:42. PMC3593528, F1

Model depicting auxin- and cytokinin-mediated signaling pathways involved in nodule development. To develop this model, we combined data from studies using L. japonicus and M. truncatula. Based on the observation that NSP2 is required for the induction of NIN (), we placed NIN downstream of NSP2. Since control of PIN proteins (PINs) localization seems to occur in the downstream part of the cytokinin signaling pathway () and NIN has an ability to induce localized auxin responses (), we suggest that the site of PINs regulation is downstream of NIN. A putative shoot-derived inhibitor (SDI) is proposed as a negative regulatory signal of nodule development mediated by the AON mechanism involving HAR1/SUNN, KLV, and nodulation-related CLE peptides (CLEs) (; ). Here, we suggest that SDI might inhibit cytokinin and auxin actions. Proven and putative regulation points are indicated by intact lines and dotted lines, respectively. See text for more detailed explanations of the model.
